Relations between molecules in a Homo sapiens pathway from PathBank.
These relations were computed from reaction records, so a cited paper may support only one of the underlying steps.

AGL catalyses a step that precedes the step catalysed by GCK [PMID 1502186, 1545870, 1570017, 1871135, 2961257, 7150652 and 10 more]; HK2 [PMID 1871135, 2177945, 2961257, 7150652, 8325892, 8786021 and 7 more]; PYGL [PMID 2961257, 9536091].
Each of AMY1A, AMY1B, AMY1C catalyses a step that precedes the step catalysed by MGAM [PMID 385176, 890964, 2452973, 3143729, 3897250, 8368500 and 4 more].
GBE1 catalyses a step that precedes the step catalysed by PYGL.
GCK catalyses a step that precedes the step catalysed by GPI; PGM1 [PMID 1871135, 2533352, 4829444, 7150652, 7902568, 8325892 and 8 more].
GPI catalyses a step that precedes the step catalysed by PGM1 [PMID 2241164, 4829444, 7902568, 7989588, 8530082, 11371164 and 4 more].
GYS2 catalyses a step that precedes the step catalysed by AGL, GBE1.
HK2 catalyses a step that precedes the step catalysed by GPI [PMID 2241164, 8530082, 19064002]; PGM1 [PMID 1871135, 2177945, 2533352, 4829444, 7150652, 7902568 and 10 more].
MGAM catalyses a step that precedes the step catalysed by AMY1A, AMY1B, AMY1C [PMID 385176, 890964, 1560017, 3143729, 8528071]; GCK [PMID 4743896, 6814909, 8325892]; HK2 [PMID 2177945, 4743896, 6814909, 21177945].
PGM1 catalyses a step that precedes the step catalysed by GPI [PMID 2241164, 4829444, 8530082, 19064002]; PGM2L1 [PMID 2533352]; UGP2 [PMID 2533352, 4829444, 5348606, 5427280, 7902568, 8631325 and 1 more].
PYGL catalyses a step that precedes the step catalysed by AGL [PMID 2961257, 9536091]; GBE1; PGM1 [PMID 2533352, 3346228, 4829444, 9536091]; PGM2L1 [PMID 9536091]; UGP2 [PMID 2667896, 3346228, 5348606, 5427280, 8631325, 9119383 and 2 more].
SI catalyses a step that precedes the step catalysed by GCK [PMID 807575, 8325892]; HK2 [PMID 807575, 2177945, 21177945].
UGDH catalyses a step that precedes the step catalysed by UGT2B11 [PMID 1352209, 2249376, 8301571, 12433823, 14570768, 14680362].
UGP2 catalyses a step that precedes the step catalysed by GYS2 [PMID 5348606, 5427280, 8602861, 8631325, 8831078, 9119383 and 10 more]; UGDH [PMID 5348606, 5427280, 8631325, 9119383, 9296457, 9737970 and 1 more].
Isovalerylglucuronide is consumed under control of GUSB.
Glyceric acid 1,3-biphosphate is consumed under control of PGM2L1.
UDP-D-glucose is consumed under control of GYS2 [PMID 17478001]; PGM1, UGDH.
Each of water, NAD(+) is consumed under control of UGDH.
ATP is consumed under control of GCK.
UTP is consumed under control of UGP2.
D-glucopyranose 1-phosphate is consumed under control of PGM1, PGM2L1, UGP2.
beta-D-fructofuranose 6-phosphate is consumed under control of GPI.
UDP-alpha-D-glucuronic acid is consumed under control of UGT2B11.
alpha-D-glucose is consumed under control of GCK [PMID 1502186, 1545870, 1570017, 1871135, 7150652, 8325892 and 8 more]; MGAM.
sucrose is consumed under control of SI [PMID 807575, 1560017, 3143729, 3800897, 3897250, 16329100 and 1 more].
phosphate(3-) is consumed under control of PYGL.
glycogen is consumed under control of AMY1A, AMY1B, AMY1C, PYGL.
amylose is consumed under control of AGL, GBE1.
beta-D-fructofuranose is consumed under control of HK2.
dextrin is consumed under control of MGAM.
D-glucopyranose 6-phosphate is consumed under control of GPI; PGM1 [PMID 2533352].
alpha-D-glucosyl-(1->4)-alpha-D-mannose is consumed under control of AGL, MGAM.
Isovalerylglucuronide is used to produce alcohol, alpha-D-glucuronic acid.
Glyceric acid 1,3-biphosphate is used to produce 3-phosphoglyceric acid, alpha-D-glucose 1,6-bisphosphate.
UDP-D-glucose is used to produce D-glucopyranose 1-phosphate, NADH, UDP, UDP-alpha-D-glucuronic acid, amylose.
Each of water, NAD(+) is used to produce NADH, UDP-alpha-D-glucuronic acid.
ATP is used to produce ADP, D-glucopyranose 6-phosphate.
UTP is used to produce UDP-D-glucose, diphosphate(4-).
D-glucopyranose 1-phosphate is used to produce 3-phosphoglyceric acid, D-glucopyranose 6-phosphate, UDP-D-glucose, alpha-D-glucose 1,6-bisphosphate, diphosphate(4-).
beta-D-fructofuranose 6-phosphate is used to produce D-glucopyranose 6-phosphate.
UDP-alpha-D-glucuronic acid is used to produce Isovalerylglucuronide, UDP.
alpha-D-glucose is used to produce ADP, D-glucopyranose 6-phosphate, glycogen.
sucrose is used to produce alpha-D-glucose [PMID 807575, 3800897, 3897250]; beta-D-fructofuranose.
phosphate(3-) is used to produce D-glucopyranose 1-phosphate, amylose.
glycogen is used to produce D-glucopyranose 1-phosphate, amylose, dextrin.
amylose is used to produce alpha-D-glucose, glycogen.
beta-D-fructofuranose is used to produce beta-D-fructofuranose 6-phosphate.
Each of dextrin, alpha-D-glucosyl-(1->4)-alpha-D-mannose is used to produce alpha-D-glucose.
D-glucopyranose 6-phosphate is used to produce D-glucopyranose 1-phosphate, beta-D-fructofuranose 6-phosphate.
AGL controls production of alpha-D-glucose [PMID 2961257, 9691087]; glycogen.
Each of AMY1A, AMY1B, AMY1C controls production of dextrin.
GBE1 controls production of glycogen.
GCK controls production of ADP; D-glucopyranose 6-phosphate [PMID 8325892].
GPI controls production of D-glucopyranose 6-phosphate, beta-D-fructofuranose 6-phosphate.
GUSB controls production of alcohol, alpha-D-glucuronic acid.
GYS2 controls production of UDP, amylose.
HK2 controls production of beta-D-fructofuranose 6-phosphate.
MGAM controls production of alpha-D-glucose [PMID 3897250, 12547908]; glycogen.
PGM1 controls production of D-glucopyranose 1-phosphate; D-glucopyranose 6-phosphate [PMID 2533352].
PGM2L1 controls production of 3-phosphoglyceric acid; alpha-D-glucose 1,6-bisphosphate [PMID 17804405, 18927083].
PYGL controls production of D-glucopyranose 1-phosphate, amylose.
SI controls production of alpha-D-glucose [PMID 807575, 3800897, 3897250, 7906143, 9446624, 12547908 and 1 more]; beta-D-fructofuranose [PMID 807575].
UGDH controls production of NADH, UDP-alpha-D-glucuronic acid.
UGP2 controls production of UDP-D-glucose, diphosphate(4-).
UGT2B11 controls production of Isovalerylglucuronide; UDP [PMID 8687483, 16258079].
Each of Glyceric acid 1,3-biphosphate, UTP reacts with D-glucopyranose 1-phosphate.
UDP-D-glucose reacts with NAD(+), water.
water reacts with NAD(+).
ATP reacts with alpha-D-glucose.
phosphate(3-) reacts with glycogen.

Genes (18): AGL, AMY1A, AMY1B, AMY1C, GBE1, GCK, GPI, GUSB, GYS2, HK2, MGAM, PGM1, PGM2L1, PYGL, SI, UGDH, UGP2, UGT2B11
Small molecules (27): 3-phosphoglyceric acid; ADP; ATP; D-glucopyranose 1-phosphate; D-glucopyranose 6-phosphate; Glyceric acid 1,3-biphosphate; Isovalerylglucuronide; NAD(+); NADH; UDP; UDP-D-glucose; UDP-alpha-D-glucuronic acid; UTP; alcohol; alpha-D-glucose; alpha-D-glucose 1,6-bisphosphate; alpha-D-glucosyl-(1->4)-alpha-D-mannose; alpha-D-glucuronic acid; amylose; beta-D-fructofuranose; beta-D-fructofuranose 6-phosphate; dextrin; diphosphate(4-); glycogen; phosphate(3-); sucrose; water

Pathway: Mucopolysaccharidosis VII. Sly Syndrome